Dextrorphan
Homo sapiens, Comparative Toxicogenomics Database, MeSH D003917

Interactions in context:
- [CYP2D6 mRNA results in increased metabolism of Dextromethorphan] which results in increased chemical synthesis of Dextrorphan (PMID 29555536)
- CYP2D6 protein affects the chemical synthesis of Dextrorphan (PMID 15988119)
- CYP2D6 protein results in increased chemical synthesis of Dextrorphan (PMID 15155557, 21915887, 23850985)
- [CYP2D6 protein results in increased metabolism of Dextromethorphan] which results in increased chemical synthesis of Dextrorphan (PMID 32198085)
- notopterol inhibits the reaction [[CYP2D6 protein results in increased metabolism of Dextromethorphan] which results in increased chemical synthesis of Dextrorphan] (PMID 32198085)
- Paroxetine inhibits the reaction [CYP2D6 protein results in increased chemical synthesis of Dextrorphan] (PMID 21915887)
- Quinidine inhibits the reaction [CYP2D6 protein results in increased chemical synthesis of Dextrorphan] (PMID 21915887)
- CYP3A4 protein affects the metabolism of Dextrorphan (PMID 15988119)
- CYP3A5 protein affects the metabolism of Dextrorphan (PMID 15988119)

Effects on cell and tissue processes:
- [[[Acetylcysteine co-treated with N(alpha)-acetyllysine] results in increased negative regulation of monooxygenase activity] which results in decreased oxidation of Dextromethorphan] which results in decreased chemical synthesis of Dextrorphan, in Microsomes, Liver (PMID 28726718)
- [[Acetylcysteine results in increased negative regulation of monooxygenase activity] which results in decreased oxidation of Dextromethorphan] which results in decreased chemical synthesis of Dextrorphan, in Microsomes, Liver (PMID 28726718)
- [[Ascorbic Acid results in increased negative regulation of monooxygenase activity] which results in decreased oxidation of Dextromethorphan] which results in decreased chemical synthesis of Dextrorphan, in Microsomes, Liver (PMID 28726718)
- [[Dithiothreitol results in increased negative regulation of monooxygenase activity] which results in decreased oxidation of Dextromethorphan] which results in decreased chemical synthesis of Dextrorphan, in Microsomes, Liver (PMID 28726718)
- [[Mercaptoethanol results in increased negative regulation of monooxygenase activity] which results in decreased oxidation of Dextromethorphan] which results in decreased chemical synthesis of Dextrorphan, in Microsomes, Liver (PMID 28726718)
- [[morpholine results in increased negative regulation of monooxygenase activity] which results in decreased oxidation of Dextromethorphan] which results in decreased chemical synthesis of Dextrorphan, in Microsomes, Liver (PMID 28726718)
- [[N-methylpiperidine results in increased negative regulation of monooxygenase activity] which results in decreased oxidation of Dextromethorphan] which results in decreased chemical synthesis of Dextrorphan, in Microsomes, Liver (PMID 28726718)
- [[thiocyanate results in increased negative regulation of monooxygenase activity] which results in decreased oxidation of Dextromethorphan] which results in decreased chemical synthesis of Dextrorphan, in Microsomes, Liver (PMID 28726718)
- [[tris(2-carboxyethyl)phosphine results in increased positive regulation of monooxygenase activity] which results in increased oxidation of Dextromethorphan] which results in increased chemical synthesis of Dextrorphan, in Microsomes, Liver (PMID 28726718)
